Regulation of gene expression by Hypoxia-inducible Factor

Organism: Homo sapiens
Source: Reactome R-HSA-1234158

HIF-alpha (HIF1A, HIF2A (EPAS1), HIF3A) is translocated to the nucleus, possibly by two pathways: importin 4/7 (Chachami et al. 2009) and importin alpha/beta (Depping et al. 2008). Once in the nucleus HIF-alpha heterodimerizes with HIF-beta (ARNT) (Wang et al. 1995, Jiang et al. 1996, Tian et al. 1997, Gu et al. 1998, Erbel et al. 2003) and recruits CBP and p300 to promoters of target genes (Ebert and Bunn 1998, Kallio et al. 1998, Ema et al. 1999, Gu et al. 2001, Dames et al. 2002, Freedman et al. 2002).
Evidence (PubMed): 9000051, 8663540, 9822602, 19788888, 14668441, 11063749, 11959977, 9632793, 18187047, 9840812, 10202154, 7539918, 11959990

Part of: Cellular response to hypoxia

Steps in order:

Step 1: HIF-alpha translocates from cytosol to nucleus
Inputs: HIF1A, EPAS1 (HIF2A), HIF3A [cytosol]
Outputs: Hypoxia-inducible Factor Alpha Subunit [nucleoplasm]
HIF-alpha (HIF1A, EPAS1, HIF3A isoform 1) is translocated into the nucleus (Kallio et al. 1998, Depping et al. 2008, Chachami et al. 2009, Heikkilä et al. 2011). Importin 4 and importin 7 (Chachami et al. 2009) as well as the importin alpha/beta pathway (Depping et al. 2008) appear to be capable of interacting with HIF-alpha. During hypoxia HIF-alpha accumulates in the nucleus where it associates with CBP and p300 (Kallio et al. 1998).
Where:
  HIF1A, EPAS1 (HIF2A), HIF3A = any of EPAS1, HIF1A, HIF3A isoform 1
  Hypoxia-inducible Factor Alpha Subunit = any of EPAS1, HIF1A, HIF3A isoform 1
Evidence (PubMed): 21479871, 9822602, 19788888, 18187047
Follows, from another pathway: Expression of EPAS1 (HIF2A) (in Transcriptional regulation of pluripotent stem cells)
Leads to: step 2

Step 2: HIF-alpha binds ARNT (HIF1-beta) forming HIF-alpha:ARNT
Inputs: ARNT + Hypoxia-inducible Factor Alpha Subunit
Outputs: HIF
Takes place in: nucleoplasm
HIF-alpha (HIF1A, HIF2A (EPAS1, MOP2), HIF3A isoform 1) forms a heterodimer with ARNT (HIF1-beta) (Wang et al. 1995, Jiang et al. 1996, Hogenesch et al. 1997, Tian et al. 1997, Gu et al. 1998, Erbel et al. 2003, Heikkilä et al. 2011, Zhang et al. 2014, Kim et al. 2015).
Where:
  HIF = complex of ARNT, Hypoxia-inducible Factor Alpha Subunit
Evidence (PubMed): 21479871, 9000051, 8663540, 9079689, 24613356, 14668441, 26160453, 9840812, 7539918
Leads to: step 7, step 3

Step 3: Formation of HIF:CBP:p300 complex at promoters
Inputs: HIF + DNA + CREBBP + EP300
Outputs: HIF:CBP:p300
Takes place in: nucleoplasm
Inhibitors (-): CITED2
HIF (heterodimer of HIF-alpha and HIF-beta) recruits p300 and CBP to the promoters of target genes (Kallio et al. 1998, Ebert and Bunn 1998, Ema et al. 1999, Gu et al. 2001, Dames et al. 2002, Freedman et al. 2002).
Where:
  HIF:CBP:p300 = complex of HIF, DNA, CREBBP, EP300
Evidence (PubMed): 17804822, 11959977, 9822602, 9632793, 11063749, 10202154, 11959990
Leads to: step 4, step 5, step 6

Step 4: Expression of Carbonic Anhydrase IX (CA9)
Inputs: CA9 gene [nucleoplasm]
Outputs: CA9 [plasma membrane]
Activators (+): HIF:CBP:p300 [nucleoplasm]
The gene encoding carbonic anhydrase IX (CA9) is transcribed to yield mRNA and the mRNA is translated to yield protein. Hypoxia-inducible factor binds the promoter of CA9 and enhances expression of CA9.
Evidence (PubMed): 15184875, 11156414

Step 5: Expression of Erythropoietin (EPO)
Inputs: EPO gene [nucleoplasm]
Outputs: EPO [extracellular region]
Activators (+): HIF:CBP:p300 [nucleoplasm]
The EPO gene is transcribed to yield mRNA and the mRNA is translated to yield protein. Transcription of EPO is enhanced by Hypoxia-inducible factor, which binds to the EPO promoter.
The HIF heterodimer binds the promoter of the EPO gene and recruits p300 and CBP to enhance transcription of EPO.
Evidence (PubMed): 8387214, 9027736, 7836384, 8663540, 8917528

Step 6: Expression of VEGFA
Inputs: VEGFA gene [nucleoplasm]
Outputs: VEGFA [extracellular region]
Activators (+): HIF:CBP:p300 [nucleoplasm]
The VEGFA (VEGF) gene is transcribed to yield mRNA and the mRNA is translated to yield protein. Hypoxia-inducible factor binds the VEGF promoter, recruits p300 and CBP, and enhances transcription.
Evidence (PubMed): 17804822, 8756616, 8917528

Step 7: Expression of HIGD1A
Inputs: HIGD1A gene [nucleoplasm]
Outputs: HIGD1A [mitochondrial inner membrane]
Activators (+): HIF [nucleoplasm]
The HIGD1A (RCF1A, HIG1) gene is transcribed to yield mRNA and the mRNA is translated to yield protein (Ameri et al. 2015). Expression of HIGD1A is transactivated by HIF in response to hypoxia (Ameri et al. 2015).
HIF binds the promoter of the HIGD1A gene and activates transcription (Ameri et al. 2015). In some cancer cell lines the HIGD1A promoter is methylated, preventing binding of HIF. Based on inferences from mouse homologs, HIF binds the HIGD1A promoter but its inducible expression is largely independent of the CBP/p300 CH1 domain, which interacts with HIF, (Kasper et al. 2005, Kasper and Brindle 2006) and the CBP/p300 holoproteins (Kasper et al. 2014).
Evidence (PubMed): 25683712

Genes (11): ARNT, CA9, CITED2, CREBBP, EP300, EPAS1, EPO, HIF1A, HIF3A, HIGD1A, VEGFA